MCHR1: innate immunity interactions
Curated in InnateDB. Organism: Homo sapiens.

MCHR1 interacts with EGR1 (physical association; MCHR1 dna). chromatin immunoprecipitation assay, prostate cancer cell line, PMID 19032775